Regulon: Fur regulon
Species: Desulfovibrio vulgaris Hildenborough
Database: RegPrecise 3
Biological process: Iron homeostasis
Effector: Iron ion, (Fe2+)
Regulator family: FUR
Regulator locus tag: DVU0942
Regulog: Fur - Desulfovibrionales
Regulator type: Transcription factor
Regulation mode: repressor
Size: 34 genes in 13 operons
Method: comparative genomics reconstruction; positions are relative to the first gene's start codon

Regulated operons:
Operon foxR-pqqL-atpX-DVU2381-DVU2382-DVU2383-DVU2384-DVU2385-oppC-DVU2387-tolQ-1-tolR-DVU2390
  Sites: TTGACTTTGATTTTCAC at -263 (score 5.4); TTGATTTTCACTTTCAT at -257 (score 5.5)
  foxR (DVU2378): transcriptional regulator, AraC family
  pqqL (DVU2379): peptidase, M16 family, putative
  atpX (DVU2380): ABC transporter, ATP-binding protein
  DVU2381: conserved hypothetical protein
  DVU2382: conserved domain protein
  DVU2383: tonB dependent receptor domain protein
  DVU2384: ABC transporter, periplasmic substrate-binding protein
  DVU2385: ABC transporter, permease protein
  oppC (DVU2386): ABC transporter, permease protein
  DVU2387: ABC transporter, ATP-binding protein
  tolQ-1 (DVU2388): tolQ protein
  tolR (DVU2389): biopolymer transport protein, ExbD/TolR family
  DVU2390: TonB domain protein
Operon feoA-feoB-pleD
  Site: TTGATAAAGAAAATCAA at -59 (score 4.5)
  feoA (DVU2572): Ferrous iron transport protein A
  feoB (DVU2571): Ferrous iron transport protein B
  pleD (DVU2570): GGDEF domain/HAMP domain protein
Operon feoA-DVU2573
  Site: TTGACAATCATTTTCAT at -94 (score 5.7)
  feoA (DVU2574): ferrous iron transporter component feoA
  DVU2573: hypothetical protein
Operon DVU3330-DVU3331-DVU3332-DVU3333
  Sites: TTGATTTAGATTTTCAA at -86 (score 4.9); TAGATTTTCAATTTCAG at -80 (score 4.8); TTCAATTTCAGTATCAA at -74 (score 4.7)
  DVU3330: hypothetical iron-regulated P-type ATPase
  DVU3331: hypothetical protein
  DVU3332: Probable cation-transporting P-type ATPase C (EC 3.6.3.-) (Metal-transporting ATPase Mta72)
  DVU3333: hypothetical protein
Operon DVU3328
  Sites: TTGATACTGAAATTGAA at -120 (score 4.5); CTGAAATTGAAAATCTA at -114 (score 4.7); TTGAAAATCTAAATCAA at -108 (score 4.8)
  DVU3328: hypothetical protein
Operon gdp
  Sites: TTGACTTTGAAAATCAT at -35 (score 5.3); TTGAAAATCATAATCAA at -29 (score 5.4)
  gdp (DVU0763): diguanylate cyclase
Operon hdd
  Sites: TTGACAATGATTTTCTT at -94 (score 5.2); ATGATTTTCTTTTTCAA at -88 (score 5.1)
  hdd (DVU3123): GAF domain/HD domain protein
Operon DVU2575-oppD
  Site: ATGAAAATGATTGTCAA at -159 (score 5.2)
  DVU2575: peptidase, M20/M25/M40 family
  oppD (DVU2576): oligopeptide ABC transporter, ATP-binding protein
Operon DVU0304-DVU0303
  Sites: TTGACATTGATTTTCGT at -56 (score 5.3); TTGATTTTCGTTTTCAA at -50 (score 5.1)
  DVU0304: hypothetical protein
  DVU0303: Tetratricopeptide TPR_2 repeat protein
Operon DVU0273
  Sites: TTGACATTGAAAATTAT at -40 (score 4.8); TTGAAAATTATTTTCAA at -34 (score 5.2)
  DVU0273: conserved hypothetical protein
Operon DVU0163-DVU0164
  Sites: ATGATAATCACTTTCTT at -57 (score 4.9); ATGGCAATGATTATCAT at -33 (score 4.8)
  DVU0163: lipoprotein, putative
  DVU0164: cation efflux family protein
Operon copA
  Site: CTGATAATGATTATCTT at -262 (score 4.8)
  copA (DVU2324): Lead, cadmium, zinc and mercury transporting ATPase (EC 3.6.3.3) (EC 3.6.3.5); Copper-translocating P-type ATPase (EC 3.6.3.4)
Operon fld
  Sites: GTGATGTGCATTTTTAT at -199 (score 3.7); TTGAAAACAAAAATCAA at -181 (score 4.3); ACAAAAATCAATTTCAA at -175 (score 4.4)
  fld (DVU2680): Flavodoxin, iron-repressed
